One subsystem of iLB1027_lipid, a genome-scale metabolic model of Phaeodactylum tricornutum CCAP 1055/1: 1 reaction and 1 gene.

1. 4a-hydroxytetrahydrobiopterin dehydratase
   4a-Hydroxytetrahydrobiopterin -> 6,7-Dihydrobiopterin + H2O  (mitochondria)
   Genes: PHATRDRAFT_14356

Subsystem: Amino acid metabolism: Phenylalanine metabolism